# Propynoate
KEGG compound C00804
Also called: Propiolic acid; Acetylenecarboxylic acid; Acetylenemonocarboxylate

Properties:
  Formula: C3H2O2
  Exact mass: 70.0055
  Mol weight: 70.05

Reactions:
  3-Oxopropanoate <=> Propynoate + H2O (R01611, EC 4.2.1.27)
  2-Propynal + NAD+ + H2O <=> Propynoate + NADH + H+ (R02940, EC 1.2.1.3)
  PQQH2 + Propynoate <=> 2-Propynal + PQQ + H2O (R03535, EC 1.2.5.2)

Pathways:
  beta-Alanine metabolism (map00410)
  Propanoate metabolism (map00640)
  Metabolic pathways (map01100)

Cross-references:
  CAS: 471-25-0
  PubChem: 4062
  NIKKAJI: J5.941B
